# MutLalpha endonuclease complex
Organism: Saccharomyces cerevisiae S288C
Complex Portal accession: CPX-1666
Also called: MLH1-PMS1 heterodimer; MLH1/PMS1 complex
Assembly: Heterodimer

Mn2+-dependent endonuclease which nicks a DNA strand containing a pre-existing nick, presumably to provide an entry site for a mispair excision reaction. Required for DNA mismatch repair (MMR), correcting base-base mismatches and insertion-deletion loops resulting from DNA replication, DNA damage or from recombination events between non-identical sequences during meiosis. ATP binding induces a conformational change in the MSH2-MSH6 (CPX-1037) and MSH2-MSH3 (CPX-1036) complexes which converts these to a clamp form that slides along the DNA and leads to recruitment of MutLalpha, MutLbeta (CPX-1667) and MLH1-MLH3 (CPX-1668). Plays a major role in maintaining the genetic stability of simple sequence repeats, by suppressing recombination between slightly divergent or homeologous DNA sequences, and in the repair of heteroduplex sites present in meiotic recombination intermediates. The MLH1-PMS1 heterodimer acts as the major Mlh heterodimer in MMR and is thought to coordinate Msh-DNA binding with downstream repair factors.

Properties: The MLH1 and PMS1 N-terminal domains associate on binding ATP, resulting in a ring-like conformation in which the associated N-terminal domains are joined to the dimerized C-terminal domains of MLH1 and PMS1, respectively, by two unstructured linkers. The N-terminal domains then dissociate from each other upon hydrolyzing ATP, which requires a divalent cation, and ADP release.

Gene Ontology: endonuclease activity (GO:0004519); MutLalpha complex (GO:0032389); ATP binding (GO:0005524); ATPase activity (GO:0016887); mismatched DNA binding (GO:0030983); nucleus (GO:0005634); meiotic mismatch repair (GO:0000710)

Components:
PMS1 (DNA mismatch repair protein PMS1, UniProt P14242), 1 copy
MLH1 (DNA mismatch repair protein MLH1, UniProt P38920), 1 copy

PDB structures: 4e4w
Evidence: physical interaction evidence used in manual assertion (ECO:0000353); intact:EBI-969929
References: PMID 10570173, PMID 23435383, PMID 26170454